MNXR161049: Esterified fatty acid cistrans isomerase pg181

Reaction: Phosphatidylglycerol dioctadec 11E enoyl n C181 trans = Phosphatidylglycerol (dioctadec-11-enoyl, n-C18:1)
Not balanced or not checked.

The same reaction in each source database:
- BiGG PLCTI4 (Esterified fatty acid cistrans isomerase pg181): Phosphatidylglycerol  dioctadec  11E  enoyl  n C181  trans = Phosphatidylglycerol (dioctadec-11-enoyl, n-C18:1)
